Curated chemical-gene interactions, Comparative Toxicogenomics Database
Organism: Rattus norvegicus

The compound binds to protein:
- Hrh2 (PMID 12010879)

Interactions in context:
- the compound inhibits the reaction [gamma-Aminobutyric Acid results in increased activity of [GABRA1 protein binds to GABRB2 protein]] (PMID 15363660)
- the compound inhibits the reaction [gamma-Aminobutyric Acid results in increased activity of [GABRA1 protein binds to GABRB2 protein binds to GABRG1 protein]] (PMID 15363660)
- the compound inhibits the reaction [gamma-Aminobutyric Acid results in increased activity of [GABRA1 protein binds to GABRB2 protein binds to GABRG2 protein]] (PMID 15363660)
- the compound inhibits the reaction [gamma-Aminobutyric Acid results in increased activity of [GABRA2 protein binds to GABRB2 protein binds to GABRG1 protein]] (PMID 15363660)
- the compound inhibits the reaction [gamma-Aminobutyric Acid results in increased activity of [GABRA2 protein binds to GABRB2 protein binds to GABRG2 protein]] (PMID 15363660)
- the compound inhibits the reaction [gamma-Aminobutyric Acid results in increased activity of [GABRA3 protein binds to GABRB2 protein binds to GABRG1 protein]] (PMID 15363660)
- the compound inhibits the reaction [gamma-Aminobutyric Acid results in increased activity of [GABRA3 protein binds to GABRB2 protein binds to GABRG2 protein]] (PMID 15363660)
- Histamine inhibits the reaction [the compound binds to HRH2 protein] (PMID 12010879)
- N-methylhistamine inhibits the reaction [the compound binds to HRH2 protein] (PMID 12010879)

Compound: tiotidine (MeSH C023990)
